Equation: L-arginine + O2 = 4-guanidinobutanamide + CO2 + H2O
Participants:
- L-arginine [L-argininium(1+)]: CHEBI:32682; formula C6H15N4O2, charge 1; SMILES NC(=[NH2+])NCCC[C@H]([NH3+])C(=O)[O-]
- O2 [dioxygen]: CHEBI:15379; formula O2, charge 0; SMILES O=O
- 4-guanidinobutanamide [4-guanidiniumylbutanamide(1+)]: CHEBI:58365; formula C5H13N4O, charge 1; SMILES NC(=[NH2+])NCCCC(N)=O
- CO2 [carbon dioxide]: CHEBI:16526; formula CO2, charge 0; SMILES O=C=O
- H2O [water]: CHEBI:15377; formula H2O, charge 0; SMILES O
Reaction SMILES (left to right): NC(=[NH2+])NCCC[C@H]([NH3+])C(=O)[O-].O=O>>NC(=[NH2+])NCCCC(N)=O.O=C=O.[H]O[H]
Status: approved, chemically balanced.

Enzymes curated in Swiss-Prot (1 proteins, 1 organisms):
- Pseudomonas sp. (strain AIU 813): laao (W6JQJ6; experimental; PMID:24693490, PMID:29511608)

Literature: PMID:4295160, PMID:14479406, PMID:14479405

Enzyme classification: EC 1.13.12.1, arginine 2-monooxygenase
Gene Ontology function: GO:0047678 arginine 2-monooxygenase activity
Cross-references: MetaCyc ARGININE-2-MONOOXYGENASE-RXN; KEGG R00559
Rhea entry RHEA:10548.
